p62-protein aggregates (p62 and ubiquitinated protein aggregates)
Signalling relations curated in SPIKE. Organism: Homo sapiens.

Complex with members: protein aggregates, SQSTM1
Interacts with: Autophagosome [PMID 16286508, 17580304, 18776737]